XMP biosynthesis via salvage pathway in Streptococcus pneumoniae (strain 70585)

Class: Purine metabolism

Sub-pathway: XMP from xanthine
Step 1 of 1: Xanthine phosphoribosyltransferase, gene xpt (SP70585_1901), UniProt C1C9B2, EC 2.4.2.22
  XMP + diphosphate = xanthine + 5-phospho-alpha-D-ribose 1-diphosphate [RHEA:10800]
  Location: Cytoplasm
  Function: Converts the preformed base xanthine, a product of nucleic acid breakdown, to xanthosine 5'-monophosphate (XMP), so it can be reused for RNA or DNA synthesis.
  Evidence for the pathway: by sequence model
